2 reactions in ModelSEED biochemistry, ordered through shared intermediates.

1. L-Glutamate:NADP+ oxidoreductase (transaminating) (rxn00085): NADP + 2 L-Glutamate <=> NADPH + 2-Oxoglutarate + L-Glutamine + H+. EC 1.4.1.13; dG'0 11.6 +/- 1.6 kcal/mol (dGPredictor)
2. L-Glutamate:ammonia ligase (ADP-forming) (rxn00187): ATP + NH3 + L-Glutamate <=> ADP + Phosphate + L-Glutamine + H+. EC 6.3.1.2; dG'0 -4.1 +/- 0.6 kcal/mol (openTECR)

The MetaCyc pathway above is ammonia assimilation cycle III.
Classes: Ammonia Assimilation; L-glutamate Biosynthesis; L-glutamine Biosynthesis; Nitrogen Compound Metabolism; Proteinogenic Amino Acid Biosynthesis; Inorganic Nutrient Metabolism; Amino Acid Biosynthesis; Metabolic Clusters; Degradation/Utilization/Assimilation
Contained in: L-glutamate and L-glutamine biosynthesis
Contains: L-glutamate biosynthesis I; L-glutamine biosynthesis I; L-glutamine degradation II